Glutathione: Non-redox reactions

Functional roles, each with the reactions it catalyses.

Glutamate--cysteine ligase (EC 6.3.2.2)
  ATP + L-Glutamate + L-Cysteine => ADP + Phosphate + H+ + gamma-Glutamylcysteine (rxn00646)
Glutathione biosynthesis bifunctional protein gshF (EC 6.3.2.2)(EC 6.3.2.3)
  ATP + Glycine + gamma-Glutamylcysteine => ADP + Phosphate + GSH + H+ (rxn00351)
  ATP + L-Glutamate + L-Cysteine => ADP + Phosphate + H+ + gamma-Glutamylcysteine (rxn00646)
Glutathione synthetase (EC 6.3.2.3)
  ATP + Glycine + gamma-Glutamylcysteine => ADP + Phosphate + GSH + H+ (rxn00351)
Predicted alternative glutathione synthetase (EC 6.3.2.3)
  ATP + Glycine + gamma-Glutamylcysteine => ADP + Phosphate + GSH + H+ (rxn00351)
Methylglyoxal synthase (EC 4.2.3.3)
  Glycerone-phosphate => Phosphate + 2-Oxopropanal (rxn00748)
Lactoylglutathione lyase (EC 4.4.1.5)
  (R)-S-Lactoylglutathione <=> GSH + 2-Oxopropanal (rxn01834)
Hydroxyacylglutathione hydrolase (EC 3.1.2.6)
  H2O + (R)-S-Lactoylglutathione => GSH + H+ + D-Lactate (rxn01274)

Class: Stress Response > Oxidative stress